superpathway of Kdo2-lipid A biosynthesis

Source: MetaCyc pathway diagram

Processes:
1. UDP-N-acetyl-α-D-glucosamine + a (3R)-3-hydroxytetradecanoyl-[acp] => acyl-carrier protein + UDP-3-O-[(3R)-3-hydroxymyristoyl]-N-acetyl-α-D-glucosamine
   catalysed by: LpxA
2. UDP-3-O-[(3R)-3-hydroxymyristoyl]-N-acetyl-α-D-glucosamine + H2O => acetate + UDP-3-O-(3-hydroxymyristoyl)-α-D-glucosamine
   catalysed by: LpxC (inhibited by dipicolinate, EDTA, N-ethylmaleimide, Zn2+)
3. a (3R)-3-hydroxytetradecanoyl-[acp] + UDP-3-O-(3-hydroxymyristoyl)-α-D-glucosamine => UDP-2-N,3-O-bis[(3R)-3-hydroxytetradecanoyl]-α-D-glucosamine + acyl-carrier protein + H+
   catalysed by: LpxD (inhibited by Mg2+, acyl-carrier protein, Ca2+)
4. H2O + UDP-2-N,3-O-bis[(3R)-3-hydroxytetradecanoyl]-α-D-glucosamine => lipid X + 2 H+ + UMP
   catalysed by: LpxG; LpxI; LpxH [plasma membrane]
5. UDP-2-N,3-O-bis[(3R)-3-hydroxytetradecanoyl]-α-D-glucosamine + lipid X => H+ + lipid A disaccharide + UDP
   catalysed by: LpxB
6. ATP + lipid A disaccharide => lipid IVA + ADP + H+
   catalysed by: LpxK (needs or is activated by a cardiolipin, Mg2+)
7. D-ribulose 5-phosphate <=> aldehydo-D-arabinose 5-phosphate
   catalysed by: AT3G54690.1; KdsD (inhibited by p-chloromercuribenzoate, Cd2+, Hg2+, phosphate, Zn2+); GutQ (inhibited by Zn2+)
8. aldehydo-D-arabinose 5-phosphate => D-arabinofuranose 5-phosphate
9. H2O + D-arabinofuranose 5-phosphate + phosphoenolpyruvate => phosphate + KDO-8P
   catalysed by: KdsA (inhibited by D-ribose 5-phosphate, diethylpyrocarbonate, Cd2+, Hg2+, KDO-8P, Cu2+, phosphate, Zn2+); 3-deoxy-8-phosphooctulonate synthase
10. H2O + KDO-8P => Kdo + phosphate
   catalysed by: KdsC (needs or is activated by Co2+, Mg2+)
11. Kdo + CTP => CMP-Kdo + diphosphate
   catalysed by: CMP-3-deoxy-D-manno-2-octulosonate synthetase; KdsB (needs or is activated by Mg2+) (inhibited by 2β-deoxy Kdo, CMP)
12. CMP-Kdo + lipid IVA => CMP + H+ + α-Kdo-(2→6)-lipid IVA
   catalysed by: GseA; WaaA; WaaA [plasma membrane] (inhibited by polymyxin B1 [plasma membrane], synthetic E. coli lipid A [plasma membrane], lipid IVB [plasma membrane], α-D-Kdo-(2→4)-α-D-Kdo-(2→6)-lipid A [plasma membrane], α-Kdo-(2->4)-α-Kdo-(2->6)-lipid IVA [plasma membrane], R. sphaeroides lipid A [plasma membrane], lipid A disaccharide [plasma membrane])
13. α-Kdo-(2→6)-lipid IVA + CMP-Kdo => CMP + H+ + α-Kdo-(2->4)-α-Kdo-(2->6)-lipid IVA
   catalysed by: GseA; WaaA; WaaA [plasma membrane] (inhibited by tetraacyldisaccharide 4-phosphate [plasma membrane], synthetic E. coli lipid A [plasma membrane], R. sphaeroides lipid A [plasma membrane], α-Kdo-(2->4)-α-Kdo-(2->6)-lipid IVA [plasma membrane], polymyxin B1 [plasma membrane], lipid A disaccharide [plasma membrane], α-D-Kdo-(2→4)-α-D-Kdo-(2→6)-lipid A [plasma membrane], lipid IVB [plasma membrane])
14. α-Kdo-(2->4)-α-Kdo-(2->6)-lipid IVA + a dodecanoyl-[acp] => acyl-carrier protein + α-Kdo-(2->4)-α-Kdo-(2->6)-(lauroyl)-lipid IVA
   catalysed by: LpxL [plasma membrane] (inhibited by lauroyl-CoA [plasma membrane])
15. a myristoyl-[acp] + α-Kdo-(2->4)-α-Kdo-(2->6)-(lauroyl)-lipid IVA => acyl-carrier protein + α-D-Kdo-(2→4)-α-D-Kdo-(2→6)-lipid A
   catalysed by: LpxM [plasma membrane]
16. ADP-L-glycero-β-D-manno-heptose + α-D-Kdo-(2→4)-α-D-Kdo-(2→6)-lipid A => H+ + heptosyl-Kdo2-lipid A + ADP
   catalysed by: WaaC
17. ADP-L-glycero-β-D-manno-heptose + heptosyl-Kdo2-lipid A => H+ + (heptosyl)2-Kdo2-lipid A + ADP
   catalysed by: WaaF
18. UDP-α-D-glucose + (heptosyl)2-Kdo2-lipid A => H+ + UDP + glucosyl-(heptosyl)2-Kdo2-lipid A
   catalysed by: WaaG (inhibited by Ni2+, Zn2+, Mg2+, Ca2+, Co2+, Cu2+)
19. glucosyl-(heptosyl)2-Kdo2-lipid A + ATP => H+ + ADP + glucosyl-(heptosyl)2-Kdo2-lipid A-phosphate
   catalysed by: WaaP [membrane]
20. ADP-L-glycero-β-D-manno-heptose + glucosyl-(heptosyl)2-Kdo2-lipid A-phosphate => ADP + glucosyl-(heptosyl)3-Kdo2-lipid A-phosphate + H+
   catalysed by: WaaQ
21. glucosyl-(heptosyl)3-Kdo2-lipid A-phosphate + ATP => H+ + ADP + glucosyl-(heptosyl)3-Kdo2-lipid A-bisphosphate
   catalysed by: WaaY
22. glucosyl-(heptosyl)3-Kdo2-lipid A-bisphosphate + UDP-α-D-galactose => galactosyl-glucosyl-(heptosyl)3-Kdo2-lipid A-bisphosphate + H+ + UDP
   catalysed by: WaaB
23. UDP-α-D-glucose + galactosyl-glucosyl-(heptosyl)3-Kdo2-lipid A-bisphosphate => UDP + galactosyl-(glucosyl)2-(heptosyl)3-Kdo2-lipid A-bisphosphate + H+
   catalysed by: WaaO
24. galactosyl-(glucosyl)2-(heptosyl)3-Kdo2-lipid A-bisphosphate + UDP-α-D-glucose => H+ + galactosyl-(glucosyl)3-(heptosyl)3-Kdo2-lipid A-bisphosphate + UDP
   catalysed by: WaaJ
25. ADP-L-glycero-β-D-manno-heptose + galactosyl-(glucosyl)3-(heptosyl)3-Kdo2-lipid A-bisphosphate => lipid A-core + H+ + ADP
   catalysed by: WaaU

Identifier: LPSSYN-PWY
